Mir20a (MGI:MGI:2676872)
GO-CAM causal activity model. Organism: Mus musculus.

Annotated activities:
- Mir20a acts causally upstream of or within regulation of gene expression [PMID 20708584]
- Mir20a acts causally upstream of or within in utero embryonic development [PMID 18329372]
- Mir20a acts causally upstream of or within ossification [PMID 25751060]
- Mir20a acts causally upstream of or within response to bacterium [PMID 24205035]
- Mir20a acts causally upstream of or within lung development [PMID 18329372]
- Mir20a acts causally upstream of or within spinal cord motor neuron differentiation [PMID 21338882]
- Mir20a acts causally upstream of or within long-term synaptic potentiation [PMID 25858512]
- Mir20a acts causally upstream of or within negative regulation of apoptotic process [PMID 18329372]
- Mir20a acts causally upstream of or within pre-B cell differentiation (results in acquisition of features of precursor B cell) [PMID 18329372]
- Mir20a acts causally upstream of or within ventricular septum morphogenesis [PMID 18329372]
- Mir20a acts causally upstream of or within response to wounding [PMID 24205035]
- Mir20a acts causally upstream of or within sensory perception of sound [PMID 23646144]
- Mir20a acts causally upstream of or within Wnt signaling pathway (occurs in skin) [PMID 16682203]
- Mir20a acts causally upstream of or within embryo implantation [PMID 18556655]
- Mir20a acts causally upstream of or within B cell apoptotic process (occurs in precursor B cell) [PMID 18329372]
Other statements:
- Mir20a (located in extracellular exosome) [PMID 24205035]
- Mir20a (part of RISC complex) [PMID 24205035]